Organism: Homo sapiens

Complexes listed under this subunit:
- Seipin-lipin1 complex: [this subunit], BSCL2 [CORUM; PMID 25737955]
- Seipin-AGPAT2-lipin1 complex: AGPAT2, [this subunit], BSCL2 [CORUM; PMID 25737955]

Subunit: LPIN1